EC 2.1.1.117: (S)-scoulerine 9-O-methyltransferase (BRENDA)
Reaction: S-adenosyl-L-methionine + (S)-scoulerine = S-adenosyl-L-homocysteine + (S)-tetrahydrocolumbamine
Class: Transferases > Transferring one-carbon groups > Methyltransferases
Synonyms: (S)-Adenosyl-L-methionine:(S)-scoularine 9-O-methyltransferase, (S)-scoulerine 9-O-methyltransferase, Methyltransferase, (S)-scoularine 9-, Methyltransferase, (S)-scoularine 9- (Coptis japonica clone pCJSMT), scoulerine 9-O-methyltransferase, scoulerine-9-O-methyltransferase, SMT, SOMT1
KEGG pathways: Biosynthesis of secondary metabolites; Isoquinoline alkaloid biosynthesis
MetaCyc pathways: berberine biosynthesis; chelerythrine biosynthesis; noscapine biosynthesis; palmatine biosynthesis

Protein:
- Coptis japonica, Berberis stolonifera, Papaver somniferum [Fujiwara 1993, Sato 1993, Takeshita 1995, Galneder 1988, Takemura 2010, Dang 2014]
- var. subcauliata; Berberis wilsoniae [Muemmler 1985]
- A0A224ALZ8; Eschscholzia californica subsp. californica [Purwanto 2017]
- A0A2Z5FRS0; Coptis teeta [He 2018]
- Q5C9L2; Thalictrum flavum subsp. glaucum [Galanie 2015]
- SMT (E0W6R9); Coptis chinensis [Zhu 2012]
- SMT (Q39522) (transient RNA silencing of scoulerine 9-O-methyltransferase expression by double stranded RNA in Coptis japonica protoplasts); Coptis japonica [Dubouzet 2005]

Natural substrates and products:
- S-Adenosyl-L-methionine + (S)-scoulerine -> ?; Berberis stolonifera [Galneder 1988]
- S-Adenosyl-L-methionine + (S)-scoulerine -> ? (central role in orotoberberine biosynthesis); Berberis wilsoniae [Muemmler 1985]
- S-Adenosyl-L-methionine + (S)-scoulerine -> ? (the enzyme is responsible for a late step in the biosynthesis of berberine); Coptis japonica [Fujiwara 1993, Takeshita 1995, Galneder 1988]
- S-Adenosyl-L-methionine + (S)-scoulerine -> S-Adenosyl-L-homocysteine + (S)-tetrahydrocolumbamine; Papaver somniferum [Dang 2014]
- S-Adenosyl-L-methionine + (S)-scoulerine => S-Adenosyl-L-homocysteine + (S)-tetrahydrocolumbamine; Coptis chinensis [Zhu 2012]

Substrates and products:
- enzyme is a scoulerine-9-O-methyltransferase for the biosynthesis of chelerythrine in California poppy, it produces 7-O-methylated, 3'-O-methylated and dual O-methylated products from reticuline and norreticuline, and 9-O-methylated tetrahydrocolumbamine, 2-O-methylscoulerine and tetrahydropalmatine from scoulerine; Eschscholzia californica subsp. californica [Purwanto 2017]
- S-Adenosyl-L-methionine + (R,S)-2,3,9,10-tetrahydroxytetrahydroprotoberberine -> ? (methylated at 50% of the rate of (S)-scoulerine); Berberis wilsoniae [Muemmler 1985]
- S-Adenosyl-L-methionine + (S)-3,9-dihydroxy-2,10-dimethoxytetrahydroprotoberberine -> ? (methylated at 4% of the rate of (S)-scoulerine); Berberis wilsoniae [Muemmler 1985]
- S-adenosyl-L-methionine + (S)-norreticuline -> S-adenosyl-L-homocysteine + norcodamine + norlaudanine; Eschscholzia californica subsp. californica [Purwanto 2017]
- S-adenosyl-L-methionine + (S)-reticuline -> S-adenosyl-L-homocysteine + codamine + laudanine; Eschscholzia californica subsp. californica [Purwanto 2017]
- S-Adenosyl-L-methionine + (S)-scoulerine -> S-Adenosyl-L-homocysteine + (S)-tetrahydrocolumbamine; Coptis japonica, Berberis stolonifera, Berberis wilsoniae, Coptis teeta [Fujiwara 1993, Sato 1993, Takeshita 1995, Galneder 1988, Muemmler 1985, Takemura 2010, He 2018]
- S-adenosyl-L-methionine + (S)-scoulerine -> S-adenosyl-L-homocysteine + (S)-tetrahydrocolumbamine + 2-O-methylscoulerine + tetrahydropalmatine; Eschscholzia californica subsp. californica [Purwanto 2017]
- S-Adenosyl-L-methionine + 6-O-methylnorlaudanosoline -> ? (8% of the activity relative to (S)-scoulerine); Coptis japonica [Sato 1993]
- S-Adenosyl-L-methionine + norlaudanosoline -> ? (2% of the activity relative to (S)-scoulerine); Coptis japonica [Sato 1993]
- S-Adenosyl-L-methionine + norreticuline -> ? (9% of the activity relative to (S)-scoulerine); Coptis japonica [Sato 1993]

Metals and ions:
- divalent cations are not required; Eschscholzia californica subsp. californica [Purwanto 2017]

Inhibitors (-):
- not inhibitory: Mg2+, Mn2+, Fe2+; Eschscholzia californica subsp. californica [Purwanto 2017]
- 2-mercaptoethanol (5 mM, 9% inhibition); Eschscholzia californica subsp. californica [Purwanto 2017]
- Berberine (5 mM, 70% inhibition); Coptis japonica [Sato 1993]
- Ca2+ (1 mM, 64% inhibition); Coptis japonica [Sato 1993]
- Ca2+ (5 mM, 7% inhibition); Eschscholzia californica subsp. californica [Purwanto 2017]
- Co2+ (5 mM, 9% inhibition); Eschscholzia californica subsp. californica [Purwanto 2017]
- Cu2+ (1 mM, 72% inhibition); Coptis japonica [Sato 1993]
- Cu2+ (5 mM, 21% inhibition); Eschscholzia californica subsp. californica [Purwanto 2017]
- Cu2+ (5 mM, 97% inhibition); Berberis wilsoniae [Muemmler 1985]
- Mn2+ (1 mM, 59% inhibition); Coptis japonica [Sato 1993]
- Ni2+ (5 mM, 18% inhibition); Eschscholzia californica subsp. californica [Purwanto 2017]
- palmatine (5 mM, 70% inhibition); Coptis japonica [Sato 1993]
- PCMB (0.5 mM, 51% inhibition); Coptis japonica [Sato 1993]
- S-adenosylhomocysteine; Coptis japonica, Berberis wilsoniae [Sato 1993, Muemmler 1985]
- Zn2+ (5 mM, 20% inhibition); Eschscholzia californica subsp. californica [Purwanto 2017]

KM:
- 0.0093 mM for S-adenosyl-L-methionine (cosubstrate (S)-scoulerine, product (S)-tetrahydrocolumbamine, pH 8.4, 35°C); Eschscholzia californica subsp. californica [Purwanto 2017]
- 0.0145 mM for S-adenosyl-L-methionine (cosubstrate (S)-reticuline, product codamine, pH 8.4, 35°C); Eschscholzia californica subsp. californica [Purwanto 2017]
- 0.0157 mM for S-adenosyl-L-methionine (cosubstrate (S)-reticuline, product norlaudanine, pH 8.4, 35°C); Eschscholzia californica subsp. californica [Purwanto 2017]
- 0.0219 mM for (S)-scoulerine (product 2-O-methylscoulerine, pH 8.4, 35°C); Eschscholzia californica subsp. californica [Purwanto 2017]
- 0.0245 mM for (S)-scoulerine (product (S)-tetrahydrocolumbamine, pH 8.4, 35°C); Eschscholzia californica subsp. californica [Purwanto 2017]
- 0.0288 mM for S-adenosyl-L-methionine (cosubstrate (S)-scoulerine, product 2-O-methylscoulerine, pH 8.4, 35°C); Eschscholzia californica subsp. californica [Purwanto 2017]
- 0.0382 mM for (S)-norreticuline (product norlaudanine, pH 8.4, 35°C); Eschscholzia californica subsp. californica [Purwanto 2017]
- 0.042 mM for S-adenosyl-L-methionine; Berberis wilsoniae [Muemmler 1985]
- 0.1 mM for (S)-scoulerine; Coptis japonica [Sato 1993]
- 0.119 mM for S-adenosyl-L-methionine (cosubstrate (S)-reticuline, product laudanine, pH 8.4, 35°C); Eschscholzia californica subsp. californica [Purwanto 2017]
- 0.17 mM for S-adenosyl-L-methionine; Coptis japonica [Sato 1993]
- 0.187 mM for (S)-reticuline (product codamine, pH 8.4, 35°C); Eschscholzia californica subsp. californica [Purwanto 2017]
- 0.393 mM for (S)-reticuline (product laudanine, pH 8.4, 35°C); Eschscholzia californica subsp. californica [Purwanto 2017]
- 1.6 mM for (S)-scoulerine; Berberis wilsoniae [Muemmler 1985]

kcat:
- 0.01 s-1 for (S)-norreticuline (product norlaudanine, pH 8.4, 35°C); Eschscholzia californica subsp. californica [Purwanto 2017]
- 0.01 s-1 for (S)-scoulerine (product 2-O-methylscoulerine, pH 8.4, 35°C); Eschscholzia californica subsp. californica [Purwanto 2017]
- 0.01 s-1 for S-adenosyl-L-methionine (cosubstrate (S)-reticuline, product norlaudanine, pH 8.4, 35°C); Eschscholzia californica subsp. californica [Purwanto 2017]
- 0.01 s-1 for S-adenosyl-L-methionine (cosubstrate (S)-scoulerine, product (S)-tetrahydrocolumbamine, pH 8.4, 35°C); Eschscholzia californica subsp. californica [Purwanto 2017]
- 0.01 s-1 for S-adenosyl-L-methionine (cosubstrate (S)-scoulerine, product 2-O-methylscoulerine, pH 8.4, 35°C); Eschscholzia californica subsp. californica [Purwanto 2017]
- 0.02 s-1 for (S)-scoulerine (product (S)-tetrahydrocolumbamine, pH 8.4, 35°C); Eschscholzia californica subsp. californica [Purwanto 2017]
- 0.05 s-1 for (S)-reticuline (product codamine, pH 8.4, 35°C); Eschscholzia californica subsp. californica [Purwanto 2017]
- 0.08 s-1 for S-adenosyl-L-methionine (cosubstrate (S)-reticuline, product codamine, pH 8.4, 35°C); Eschscholzia californica subsp. californica [Purwanto 2017]
- 0.12 s-1 for S-adenosyl-L-methionine (cosubstrate (S)-reticuline, product laudanine, pH 8.4, 35°C); Eschscholzia californica subsp. californica [Purwanto 2017]
- 0.24 s-1 for (S)-reticuline (product laudanine, pH 8.4, 35°C); Eschscholzia californica subsp. californica [Purwanto 2017]

kcat/KM:
- 0.26 mM-1 s-1 for (S)-norreticuline (product norlaudanine, pH 8.4, 35°C); Eschscholzia californica subsp. californica [Purwanto 2017]
- 0.27 mM-1 s-1 for (S)-reticuline (product codamine, pH 8.4, 35°C); Eschscholzia californica subsp. californica [Purwanto 2017]
- 0.35 mM-1 s-1 for S-adenosyl-L-methionine (cosubstrate (S)-scoulerine, product 2-O-methylscoulerine, pH 8.4, 35°C); Eschscholzia californica subsp. californica [Purwanto 2017]
- 0.46 mM-1 s-1 for (S)-scoulerine (product 2-O-methylscoulerine, pH 8.4, 35°C); Eschscholzia californica subsp. californica [Purwanto 2017]
- 0.61 mM-1 s-1 for (S)-reticuline (product laudanine, pH 8.4, 35°C); Eschscholzia californica subsp. californica [Purwanto 2017]
- 0.64 mM-1 s-1 for S-adenosyl-L-methionine (cosubstrate (S)-reticuline, product norlaudanine, pH 8.4, 35°C); Eschscholzia californica subsp. californica [Purwanto 2017]
- 0.82 mM-1 s-1 for (S)-scoulerine (product (S)-tetrahydrocolumbamine, pH 8.4, 35°C); Eschscholzia californica subsp. californica [Purwanto 2017]
- 1 mM-1 s-1 for S-adenosyl-L-methionine (cosubstrate (S)-reticuline, product laudanine, pH 8.4, 35°C); Eschscholzia californica subsp. californica [Purwanto 2017]
- 1.07 mM-1 s-1 for S-adenosyl-L-methionine (cosubstrate (S)-scoulerine, product (S)-tetrahydrocolumbamine, pH 8.4, 35°C); Eschscholzia californica subsp. californica [Purwanto 2017]
- 5.5 mM-1 s-1 for S-adenosyl-L-methionine (cosubstrate (S)-reticuline, product codamine, pH 8.4, 35°C); Eschscholzia californica subsp. californica [Purwanto 2017]

Function:
- metabolism (the enzyme is involved in berberine biosynthesis); Coptis japonica [Takemura 2010]

Localisation:
- protoplast; Coptis japonica [Dubouzet 2005]

Source tissue:
- cell culture; Berberis wilsoniae [Muemmler 1985]
- cell culture (activity of high berberine-producing cells is higher than that of non-selected cells); Coptis japonica [Fujiwara 1993]
- cell suspension culture; Berberis wilsoniae [Muemmler 1985]
- leaf (low activity); Coptis japonica [Fujiwara 1993]
- root (high activity); Coptis japonica [Fujiwara 1993]
- root (lateral); Coptis japonica [Fujiwara 1993]
- root (low activity); Coptis japonica [Fujiwara 1993]
- root (main root); Coptis japonica [Fujiwara 1993]
- stem (high activity); Coptis japonica [Fujiwara 1993]

Subunits:
- x * 38364, calculation from nucleotide sequence; Coptis japonica [Takeshita 1995]
- x * 41000, SDS-PAGE; Coptis japonica [Sato 1993]

Molecular weight:
- 120000-140000 Da (gel filtration); Coptis japonica [Sato 1993]
- 38364 Da (x * 38364, calculation from nucleotide sequence); Coptis japonica [Takeshita 1995]
- 41000 Da (x * 41000, SDS-PAGE); Coptis japonica [Sato 1993]
- 63000 Da; Berberis wilsoniae [Muemmler 1985]

pH optimum:
- 8.4; Eschscholzia californica subsp. californica [Purwanto 2017]
- 8.9; Berberis wilsoniae [Muemmler 1985]
- 9-9.5; Coptis japonica [Sato 1993]

pH range:
- 6.8-9.6; Eschscholzia californica subsp. californica [Purwanto 2017]
- 7.5-10 (50% of maximal activity at pH 7.5 and at pH 10); Coptis japonica [Sato 1993]

Temperature optimum:
- 35 °C; Eschscholzia californica subsp. californica [Purwanto 2017]
- 37 °C; Berberis wilsoniae [Muemmler 1985]

Storage:
- -20°C, 20% glycerol, 50% loss of activity after 7 days; Berberis wilsoniae [Muemmler 1985]

Cloning:
- canadine-producing Saccharomyces cerevisiae strain harbors expression cassettes for seven heterologous enzymes: Papaper somniferum norcoclaurine 6-O-methyltransferase (Ps6OMT), Papaver somniferum 3'-hydroxy-N-methylcoclaurine 4'-O-methyltransferase 2 (Ps4'OMT), Papapver somniferum coclaurine N-methyltransferase (PsCNMT), Papaver somniferum berberine bridge enzyme (PsBBE), Thalictrum flavum scoulerine 9-O-methyltransferase (TfS9OMT), Thalictrum flavum canadine synthase (TfCAS), and Arabidopsis thaliana cytochrome P450 reductase 1 (CPR). The expression cassettes for the methyltransferases Ps6OMT, PsCNMT, and Ps4'OMT and the cytochrome P450 reductase CPR were chromosomally integrated, TfS9OMT and TfCAS are expressed from a high-copy plasmid, and PsBBE is expressed from a second high-copy plasmid; Thalictrum flavum subsp. glaucum [Galanie 2015]
- expressed in Eschscholzia californica cultivar Hitoezaki cells; Coptis japonica [Takemura 2010]
- expression in Escherichia coli; Coptis japonica, Coptis teeta [Takeshita 1995, He 2018]

Application:
- analysis (transient RNA silencing of scoulerine 9-O-methyltransferase expression by double stranded RNA in Coptis japonica protoplasts. Utility of gene silencing based on in vitro synthesized dsRNA to study function and behavior of endogenous enzymes); Coptis japonica [Dubouzet 2005]
- medicine (a Saccharomyces cerevisiae strain is engineered to express seven heterologous enzymes (Papaper somniferum norcoclaurine 6-O-methyltransferase (Ps6OMT), Papaver somniferum 3'-hydroxy-N-methylcoclaurine 4'-O-methyltransferase 2 (Ps4'OMT), Papapver somniferum coclaurine N-methyltransferase (PsCNMT), Papaver somniferum berberine bridge enzyme (PsBBE), Thalictrum flavum scoulerine 9-O-methyltransferase (TfS9OMT), Thalictrum flavum canadine synthase (TfCAS), and Arabidopsis thaliana cytochrome P450 reductase 1 (CPR)), resulting in protoberberine alkaloid production from a simple benzylisoquinoline alkaloid precursor. A number of strategies are implemented to improve flux through the pathway, including enzyme variant screening, genetic copy number variation, and culture optimization. This leads to an over 70-fold increase in canadine titer up to 1.8 mg/l. Increased canadine titers enable extension of the pathway to produce berberine, a major constituent of several traditional medicines in a microbial host. This strain is viable at pilot scale); Thalictrum flavum subsp. glaucum [Galanie 2015]

Names used:
- (S)-scoulerine 9-O-methyltransferase; Coptis chinensis [Zhu 2012]
- scoulerine 9-O-methyltransferase; Coptis japonica, Papaver somniferum [Dubouzet 2005, Dang 2014]
- scoulerine 9-OMT; Coptis teeta [He 2018]
- scoulerine-9-O-methyltransferase; Coptis japonica [Takemura 2010]
- scoulerine/reticuline O-methyltransferase; Eschscholzia californica subsp. californica [Purwanto 2017]
- SMT; Coptis japonica, Coptis chinensis [Dubouzet 2005, Takemura 2010, Zhu 2012]
- SOMT1; Papaver somniferum [Dang 2014]

References:
[Fujiwara 1993] Fujiwara, H.; Takeshita, N.; Terano, Y.; Fitchen, J.H.; Tsujita, T.; Katagiri, Y.; Sato, F.; Yamada, Y. Expression of (S)-scoulerine 9-O-methyltransferase in Coptis japonica plants (1993), Phytochemistry, 34, 949-954.
[Sato 1993] Sato, F.; Takeshita, N.; Fitchen, J.H.; Fujiwara, H.; Yamada, Y. S-Adenosyl-L-methionine:scoulerine-9-O-methyltransferase from cultured Coptis japonica cells (1993), Phytochemistry, 32, 659-664.
[Takeshita 1995] Takeshita, N.; Fujiwara, H.; Mimura, H.; Fitchen, J.H.; Yamada, Y.; Sato, F. Molecular cloning and characterization of S-adenosyl-L-methionine:scoulerine 9-O-methyltransferase from cultured cells of Coptis japonica (1995), Plant Cell Physiol., 36, 29-36.
[Galneder 1988] Galneder, E.; Rueffer, M.; Wanner, G.; Tabata, M.; Zenk, M.H. Alternative final steps in berberine biosynthesis in Coptis japonica cell cultures (1988), Plant Cell Rep., 7, 1-4.
[Muemmler 1985] Muemmler, S.; Rueffer, M.; Nagakura, N.; Zenk, M.H. S-Adenosyl-L-methionine:(S)-scoulerine 9-O-methyltransferase, a highly stereo- and regio-specific enzyme in tetrahydroprotoberberine biosynthesis (1985), Plant Cell Rep., 4, 36-39.
[Dubouzet 2005] Dubouzet, J.G.; Morishige, T.; Fujii, N.; An, C.I.; Fukusaki, E.; Ifuku, K.; Sato, F. Transient RNA silencing of scoulerine 9-O-methyltransferase expression by double stranded RNA in Coptis japonica protoplasts (2005), Biosci. Biotechnol. Biochem., 69, 63-70.
[Takemura 2010] Takemura, T.; Ikezawa, N.; Iwasa, K.; Sato, F. Metabolic diversification of benzylisoquinoline alkaloid biosynthesis through the introduction of a branch pathway in Eschscholzia californica (2010), Plant Cell Physiol., 51, 949-959.
[Dang 2014] Dang, T.T.; Facchini, P.J. Cloning and characterization of canadine synthase involved in noscapine biosynthesis in opium poppy (2014), FEBS Lett., 588, 198-204.
[Zhu 2012] Zhu, Q.; Zhou, J.; Zhang, G.; Liao, H. Homology modeling and molecular docking studies of (S)-scoulerine 9-O-methyltransferase from Coptis chinensis (2012), Chin. J. Chem., 30, 2533-2538.
[Galanie 2015] Galanie, S.; Smolke, C. Optimization of yeast-based production of medicinal protoberberine alkaloids (2015), Microb. Cell Fact., 14, 144 .
[He 2018] He, S.; Liang, Y.; Cong, K.; Chen, G.; Zhao, X.; Zhao, Q.; Zhang, J.; Wang, X.; Dong, Y.; Yang, J.; Zhang, G.; Qian, Z.; Fan, W.; Yang, S. Identification and characterization of genes involved in benzylisoquinoline alkaloid biosynthesis in coptis species (2018), Front. Plant Sci., 9, 731 .
[Purwanto 2017] Purwanto, R.; Hori, K.; Yamada, Y.; Sato, F. Unraveling additional O-methylation steps in benzylisoquinoline alkaloid biosynthesis in California poppy (Eschscholzia californica) (2017), Plant Cell Physiol., 58, 1528-1540 .